RPL33A (SGD:S000006064)
GO-CAM causal activity model. Organism: Saccharomyces cerevisiae S288C.

Annotated activities:
- RPL33A acts in cytoplasmic translation [direct assay: PMID 18782943]
- RPL33A has structural constituent of ribosome [direct assay: PMID 18782943]
Other statements:
- RPL33A (part of cytosolic large ribosomal subunit) [direct assay: PMID 18782943]